Protein: FBXO4 (F-box protein 4)
Organism: Homo sapiens
Source: PhosphoSitePlus regulatory sites
Protein type: Ligase; UBIQUITIN LIGASE; Ubiquitin conjugating system; Ubiquitin ligase
UniProt: Q9UKT5

Modified sites with a known effect (1):
- S12 phosphorylation: EPRSGTNsPPPPFSD | function: molecular association, regulation; ubiquitination; enzymatic activity, induced | protein binding: FBXO4 (induced); 14-3-3 epsilon (induced) | note: FBX4 dimerization ; promotes cyclin D1 degradation and inhibits oncogenic transformation | PMID 18598945; 21242966
